Source: MetaCyc pathway diagram

Processes:
1. arg + gly => guanidinoacetate + L-ornithine
   catalysed by: GdnJ; glycine amidinotransferase; L-arginine:glycine amidinotransferase (inhibited by L-ornithine [mitochondrion])
2. SAM + guanidinoacetate => H+ + SAH + creatine
   catalysed by: guanidinoacetate methyltransferase (inhibited by 5,5'-dithio-bis-2-nitrobenzoate, iodoacetate, GSSG); guanidinoacetate N-methyltransferase

The pathway described above is: creatine biosynthesis

Identifier: GLYCGREAT-PWY
